SynGO synapse annotation of Gabra1
GO-CAM causal activity model. Organism: Rattus norvegicus.
Rationale: Fig.1: "GABAA receptors in synaptic junctions on somata" - "Immunopositive synapses (at least two gold particles per synapse; see Materials and Methods) for the al subunit were found on somata (Fig. 1A), proximal (Fig. 1B) and distal dendrites, spines (Fig. 1C)," Abstract: ". The al subunit has been found in most GABAergic synapses on all postsynaptic domains of pyramidal cells. In contrast, the a2 subunit was located only in a subset of synapses on the somata and dendrites, but in most synapses on axon initial segments innervated by axo-axonic cells.". Experimental description: " Five adult Wistar rats were anaesthetized with Sagatal..."

Annotated activities:
1. activity of Gabra1 [electron microscopy, immunodetection assay: PMID 8876241]
   occurs in: postsynaptic specialization membrane (part of GABA-ergic synapse (part of hippocampal formation)) [PMID 8876241]

Gene products: Gabra1